# DvMF_1479 regulon

Organism: Desulfovibrio vulgaris str. Miyazaki F
Source: RegPrecise 3
Regulator type: Transcription factor
Size: 6 genes in 1 operons
Method: comparative genomics reconstruction; positions are relative to the first gene's start codon

Regulated operons:
- DvMF_1483-DvMF_1482-DvMF_1481-DvMF_1480-DvMF_1479-DvMF_1478. Site: CTTTGTATACGGTATGCAACG at -93 (score 6.4). Genes: DvMF_1483: putative ABC transporter permease protein; DvMF_1482: Branched-chain amino acid transport system permease protein LivM (TC 3.A.1.4.1); DvMF_1481: Branched-chain amino acid transport ATP-binding protein LivG (TC 3.A.1.4.1); DvMF_1480: Branched-chain amino acid transport ATP-binding protein LivF (TC 3.A.1.4.1); DvMF_1479: Transcriptional regulator, GntR family; DvMF_1478: putative ABC transporter substrate binding protein precursor.

Biological process: Amino acid transport
Regulator family: GntR/Others
Regulator locus tag: DvMF_1479
Regulog: DvMF_1479 - Desulfovibrionales
